Organism: Yersinia pseudotuberculosis serotype IB (strain PB1/+)

Sub-pathway: 7,8-dihydroneopterin triphosphate from GTP
Step 1 of 1: GTP cyclohydrolase 1, gene folE (YPTS_1630), UniProt B2JZ02, EC 3.5.4.16
  GTP + H2O = 7,8-dihydroneopterin 3'-triphosphate + formate + H(+) [RHEA:17473]
  Evidence for the pathway: by sequence model

Pathway: 7,8-dihydroneopterin triphosphate biosynthesis (cofactor biosynthesis) in Yersinia pseudotuberculosis serotype IB (strain PB1/+).
